Cell structure and function
Proteomic and Transcriptomic Profiling Identifies Early Developmentally Regulated Proteins in Dictyostelium Discoideum. Óscar González-Velasco, et al. Cells. 2019 Oct;8(10):1187. PMC6830349, F2

Overview of the cell structure and function. The diagram illustrates the in situ flow of upregulated proteins (mark in red) in early differentiation as a consequence of cAMP stimulation. Novel early developmentally regulated proteins are in bold. Blue lines indicate direct interactions whereas dotted lines indicate they are part of the same signaling pathway or biological process.

Automatic matches of the figure's words to Homo sapiens gene names (unchecked): SCAI, ADRM1, CDK5, CLN3, YOD1, C2, UFD1
